Curated chemical-gene interactions, Comparative Toxicogenomics Database
Organism: Rattus norvegicus

The compound results in decreased activity of protein:
- Ddc, Th (PMID 2904812)

Compound: 3-amino-1-methyl-5H-pyrido(4,3-b)indole (MeSH C019133)
